# Exostosin-2 (gene EXT2, UniProt O77783, BMDBP00845)

Organism: Bos taurus
Type: enzyme
EC: 2.4.1.224
General function: Involved in glucuronosyl-N-acetylglucosaminyl-proteogly
Specific function: Glycosyltransferase required for the biosynthesis of heparan-sulfate. The EXT1/EXT2 complex possesses substantially higher glycosyltransferase activity than EXT1 or EXT2 alone. Appears to be a tumor suppressor. Required for the exosomal release of SDCBP, CD63 and syndecan.

## Pathways
Protein glycosylation; Protein modification

## Associated metabolites
Uridine diphosphate-N-acetylglucosamine; Uridine diphosphate glucuronic acid; UDP-D-Xylose